Laminin-10
Type: complex
Organism: Homo sapiens
Identifier: SIGNOR-C182
Members: LAMA5, LAMB1, LAMC1

Curated causal relations that act on it:
1. Laminin-10 (complex: LAMA5, LAMB1, LAMC1) up-regulates the activity of Laminin-10 (complex) by binding.
  Evidence (PMID 18757303; Mus musculus, embryonic stem cell): Recombinant human LN-511 alone was suffi- cient to enable self-renewal of mouse ES cells for up to 169 days (31 passages). Cells cultured on LN-511 maintained expression of pluripotency markers, such as Oct4, Sox2, Tert, UTF1, and Nanog ES cells interacted with LN-511 via β1-integrins, mostly a6b1 and aVb1.
2. LAMA5 (Laminin subunit alpha-5) is a component of Laminin-10 (complex).
  Evidence (PMID 11821406): The laminin (LN) family of large heterotrimeric extracellular matrix glycoproteins has multiple functions: LNs take part in the regulation of processes such as cell migration, differentiation, and proliferation, in addition to contributing to the structure of basement membranes. LN-10, composed of alpha5, beta1, and gamma1 chains, is widely distributed in most basement membranes of both epithelia and endothelia.
3. LAMB1 (Laminin subunit beta-1) is a component of Laminin-10 (complex).
  Evidence (PMID 11821406): The laminin (LN) family of large heterotrimeric extracellular matrix glycoproteins has multiple functions: LNs take part in the regulation of processes such as cell migration, differentiation, and proliferation, in addition to contributing to the structure of basement membranes. LN-10, composed of alpha5, beta1, and gamma1 chains, is widely distributed in most basement membranes of both epithelia and endothelia.
4. LAMC1 (Laminin subunit gamma-1) is a component of Laminin-10 (complex).
  Evidence (PMID 11821406): The laminin (LN) family of large heterotrimeric extracellular matrix glycoproteins has multiple functions: LNs take part in the regulation of processes such as cell migration, differentiation, and proliferation, in addition to contributing to the structure of basement membranes. LN-10, composed of alpha5, beta1, and gamma1 chains, is widely distributed in most basement membranes of both epithelia and endothelia.